Pathway figure: AGPAT9 suppresses cell growth, invasion and metastasis by counteracting acidic tumor microenvironment through KLF4/LASS2/V-ATPase signaling pathway in breast cancer
Paper: AGPAT9 suppresses cell growth, invasion and metastasis by counteracting acidic tumor microenvironment through KLF4/LASS2/V-ATPase signaling pathway in breast cancer. Shao-hua Fan, et al. Oncotarget. 2015 Jul 30;6(21):18406-18417. PMC4621899, F7

Caption: A hypothetical cascade pathway of the suppression of tumor cell invasion and proliferation by AGPAT9. AGPAT9 could significantly inhibit the V-ATPase activity and extracellular hydrogen ion concentration, and in turn the activation of secreted MMP-2/MMP-9, which ultimately suppressed tumor's invasion. AGPAT9 inhibited breast cancer proliferation through, at least in part, suppressing the V-ATPase activity and Wnt/β-catenin pathway.
